Relations of Homo sapiens JAGN1 in Comparative Toxicogenomics Database, through Pathway Commons

JAGN1 is affected by Aflatoxin B2 alpha [PMID 30157460]; Lactic Acid [PMID 30851411]; aflatoxin B1 [PMID 30157460]; alpha phellandrene [PMID 25075043]; atrazine [PMID 22378314]; benzo[a]pyrene [PMID 27901495]; bisphenol A [PMID 33376534, 34186270]; bisphenol F [PMID 34186270]; cadmium atom [PMID 35301059]; copper(II) sulfate [PMID 19549813]; cyclosporin A [PMID 25562108]; doxorubicin [PMID 29803840]; iron dichloride [PMID 35984750]; ivermectin [PMID 32959892]; leflunomide [PMID 28988120]; silicon dioxide [PMID 25895662]; urethane [PMID 28818685]; valproic acid [PMID 29154799].